Escherichia_coli_MG1655_HMOs (BioModels MODEL2405300001): Glyoxylate and dicarboxylate metabolism
Organism: Escherichia coli
29 reactions and 42 genes.
The model assigns no subsystems; reactions are grouped by the KEGG pathway of their KEGG reaction, so a group may be only a fragment of its pathway.

reaction | equation | compartment | EC | gene rule | PMID
CAT: Catalase | 2 Hydrogen peroxide → 2 H2O + O2 | cytosol | 1.11.1.21, 1.11.1.6 | NP_418377.1 or YP_025308.1 | -
FTHFD: Formyltetrahydrofolate deformylase | 10-Formyltetrahydrofolate + H2O → Formate + H+ + 5,6,7,8-Tetrahydrofolate | cytosol | 3.5.1.10 | NP_415748.1 | -
FDH: Formate dehydrogenase | Formate + NAD+ → CO2 + NADH | cytosol | 1.2.1.2 | NP_416018.1 or NP_418327.1 or NP_418331.1 | -
GHMT2r: Glycine hydroxymethyltransferase, reversible | L-Serine + 5,6,7,8-Tetrahydrofolate ⇌ Glycine + H2O + 5,10-Methylenetetrahydrofolate | cytosol | 2.1.2.1 | NP_417046.1 | -
GLYCL: Glycine Cleavage System | Glycine + NAD+ + 5,6,7,8-Tetrahydrofolate → CO2 + 5,10-Methylenetetrahydrofolate + NADH + Ammonium | cytosol | 1.4.4.2, 1.8.1.4, 2.1.2.10 | NP_414658.1 or (NP_414658.1 and NP_417379.1) or (NP_414658.1 and NP_417379.1 and NP_417380.1 and NP_417381.1) | -
GCALDD: Glycolaldehyde dehydrogenase | Glycolaldehyde + H2O + NAD+ → Glycolate + 2 H+ + NADH | cytosol | 1.2.1.21 | NP_415933.1 | -
GLYCTO1: Glycolate oxidase | Glycolate + O2 → Glyoxylate + Hydrogen peroxide | cytosol | 1.1.3.15 | NP_416202.1 | -
GLXCL: Glyoxalate carboligase | 2 Glyoxylate + H+ → 2-Hydroxy-3-oxopropanoate + CO2 | cytosol | 4.1.1.47 | NP_415040.1 | -
HPYRI: Hydroxypyruvate isomerase | Hydroxypyruvate ⇌ 2-Hydroxy-3-oxopropanoate | cytosol | 5.3.1.22 | NP_415041.1 or NP_415830.2 | -
TRSARr: Tartronate semialdehyde reductase | 2-Hydroxy-3-oxopropanoate + H+ + NADH ⇌ (R)-Glycerate + NAD+ | cytosol | 1.1.1.60 | NP_415042.1 or NP_417216.1 or NP_417594.3 | -
GLYCK: Glycerate kinase | ATP + (R)-Glycerate → 3-Phospho-D-glycerate + ADP + H+ | cytosol | 2.7.1.31 | NP_415047.1 or NP_417593.4 | -
GLYCLTDx: Glycolate dehydrogenase (NAD) | Glyoxylate + H+ + NADH → Glycolate + NAD+ | cytosol | 1.1.1.26, 1.1.1.29, 1.1.1.79 | NP_415551.2 or NP_418009.2 | -
GLYCLTDy: Glycolate dehydrogenase (NADP) | Glyoxylate + H+ + NADPH → Glycolate + NADP+ | cytosol | 1.1.1.79 | NP_415551.2 or NP_418009.2 | -
MALS: Malate synthase | Acetyl-CoA + Glyoxylate + H2O → CoA + H+ + L-Malate | cytosol | 2.3.3.9 | NP_417450.1 or NP_418438.1 | -
MDH: Malate dehydrogenase | L-Malate + NAD+ ⇌ H+ + NADH + Oxaloacetate | cytosol | 1.1.1.299, 1.1.1.37 | NP_417241.1 or NP_417703.1 | -
CS: Citrate synthase | Acetyl-CoA + H2O + Oxaloacetate → Citrate + CoA + H+ | cytosol | 2.3.3.1, 2.3.3.16, 2.3.3.3 | NP_415248.1 | -
ACONTa: Aconitase (half-reaction A, Citrate hydro-lyase) | Citrate ⇌ Cis-Aconitate + H2O | cytosol | 4.2.1.3 | NP_414660.1 or NP_415292.2 or NP_415792.1 | -
ACONTb: Aconitase (half-reaction B, Isocitrate hydro-lyase) | Cis-Aconitate + H2O ⇌ Isocitrate | cytosol | 4.2.1.3 | NP_414660.1 or NP_415292.2 or NP_415792.1 | -
ICL: Isocitrate lyase | Isocitrate → Glyoxylate + Succinate | cytosol | 4.1.3.1 | NP_418439.1 | -
GLNS: Glutamine synthetase | ATP + L-Glutamate + Ammonium → ADP + L-Glutamine + H+ + Phosphate | cytosol | 6.3.1.2 | NP_415813.4 or NP_418306.1 | -
HPYRRx: Hydroxypyruvate reductase (NADH) | H+ + Hydroxypyruvate + NADH → (R)-Glycerate + NAD+ | cytosol | 1.1.1.26, 1.1.1.29, 1.1.1.81 | NP_415551.2 or NP_418009.2 | -
HPYRRy: Hydroxypyruvate reductase (NADPH) | H+ + Hydroxypyruvate + NADPH → (R)-Glycerate + NADP+ | cytosol | 1.1.1.79, 1.1.1.81 | NP_415551.2 or NP_418009.2 | -
MMM2: Methylmalonyl-CoA mutase | Succinyl-CoA → (R)-Methylmalonyl-CoA | cytosol | 5.4.99.2 | NP_417392.1 | -
MME: Methylmalonyl-CoA epimerase | (R)-Methylmalonyl-CoA ⇌ (S)-Methylmalonyl-CoA | cytosol | 5.1.99.1 | - | -
OXCDC: Oxalyl-CoA decarboxylase | H+ + Oxalyl-CoA → CO2 + Formyl-CoA(4-) | cytosol | 4.1.1.8 | NP_416874.1 | -
PGLYCP: Phosphoglycolate phosphatase | 2-Phosphoglycolate + H2O → Glycolate + Phosphate | cytosol | 3.1.3.18 | NP_417844.1 | -
TARTD: L(+)-tartrate dehydratase | L-tartrate → H2O + Oxaloacetate | cytosol | 4.2.1.32 | NP_417534.1 or (NP_417533.1 and NP_417534.1) | -
ACACT1r: Acetyl-CoA C-acetyltransferase | 2 Acetyl-CoA ⇌ Acetoacetyl-CoA + CoA | cytosol | 2.3.1.9 | NP_416728.1 or NP_416844.1 or YP_026272.1 | -
KAT1: 3-ketoacyl-CoA thiolase | Acetoacetyl-CoA + CoA → 2 Acetyl-CoA | cytosol | 2.3.1.9 | NP_416844.1 or YP_026272.1 | -

Genes: NP_416728.1, NP_416844.1, YP_026272.1, NP_414660.1, NP_415292.2, NP_415792.1, NP_418377.1, YP_025308.1, NP_415248.1, NP_416018.1, NP_418327.1, NP_418331.1, NP_415748.1, NP_415933.1, NP_417046.1, NP_415813.4, NP_418306.1, NP_415040.1, NP_415047.1, NP_417593.4, NP_414658.1, NP_417379.1, NP_417380.1, NP_417381.1, NP_415551.2, NP_418009.2, NP_416202.1, NP_415041.1, NP_415830.2, NP_418439.1, NP_417450.1, NP_418438.1, NP_417241.1, NP_417703.1, NP_417392.1, NP_416874.1, NP_417844.1, NP_417534.1, NP_417533.1, NP_415042.1, NP_417216.1, NP_417594.3